Peptidoglycan biosynthesis in Mannheimia succiniciproducens (strain KCTC 0769BP / MBEL55E)

Class: Cell wall biogenesis

Member: D-alanine--D-alanine ligase, gene ddl (MS1664), UniProt Q65RY9, EC 6.3.2.4
  2 D-alanine + ATP = D-alanyl-D-alanine + ADP + phosphate + H(+) [RHEA:11224]
  Cofactors: Mg(2+), Mn(2+)
  Location: Cytoplasm
  Function: Cell wall formation.
  Evidence for the pathway: by sequence model
Member: Phospho-N-acetylmuramoyl-pentapeptide-transferase, gene mraY (MS1670), UniProt Q65RY3, EC 2.7.8.13
  UDP-N-acetyl-alpha-D-muramoyl-L-alanyl-gamma-D-glutamyl-meso-2,6-diaminopimeloyl-D-alanyl-D-alanine + di-trans,octa-cis-undecaprenyl phosphate = di-trans,octa-cis-undecaprenyl diphospho-N-acetyl-alpha-D-muramoyl-L-alanyl-D-glutamyl-meso-2,6-diaminopimeloyl-D-alanyl-D-alanine + UMP [RHEA:28386]
  Cofactors: Mg(2+)
  Location: Cell inner membrane; Multi-pass membrane protein
  Function: Catalyzes the initial step of the lipid cycle reactions in the biosynthesis of the cell wall peptidoglycan: transfers peptidoglycan precursor phospho-MurNAc-pentapeptide from UDP-MurNAc-pentapeptide onto the lipid carrier undecaprenyl phosphate, yielding undecaprenyl-pyrophosphoryl-MurNAc-pentapeptide, known as lipid I.
  Evidence for the pathway: by sequence model
Member: Biosynthetic peptidoglycan transglycosylase, gene mtgA (MS1567), UniProt Q65S86, EC 2.4.99.28
  [GlcNAc-(1->4)-Mur2Ac(oyl-L-Ala-gamma-D-Glu-L-Lys-D-Ala-D-Ala)](n)-di-trans,octa-cis-undecaprenyl diphosphate + beta-D-GlcNAc-(1->4)-Mur2Ac(oyl-L-Ala-gamma-D-Glu-L-Lys-D-Ala-D-Ala)-di-trans,octa-cis-undecaprenyl diphosphate = [GlcNAc-(1->4)-Mur2Ac(oyl-L-Ala-gamma-D-Glu-L-Lys-D-Ala-D-Ala)](n+1)-di-trans,octa-cis-undecaprenyl diphosphate + di-trans,octa-cis-undecaprenyl diphosphate + H(+) [RHEA:23708]
  Location: Cell inner membrane; Single-pass membrane protein
  Function: Peptidoglycan polymerase that catalyzes glycan chain elongation from lipid-linked precursors.
  Evidence for the pathway: by sequence model
Member: UDP-N-acetylglucosamine 1-carboxyvinyltransferase, gene murA (MS1707), UniProt Q65RU6, EC 2.5.1.7
  phosphoenolpyruvate + UDP-N-acetyl-alpha-D-glucosamine = UDP-N-acetyl-3-O-(1-carboxyvinyl)-alpha-D-glucosamine + phosphate [RHEA:18681]
  Location: Cytoplasm
  Evidence for the pathway: by sequence model
Member: UDP-N-acetylenolpyruvoylglucosamine reductase, gene murB (MS0028), UniProt Q65WM5, EC 1.3.1.98
  UDP-N-acetyl-alpha-D-muramate + NADP(+) = UDP-N-acetyl-3-O-(1-carboxyvinyl)-alpha-D-glucosamine + NADPH + H(+) [RHEA:12248]
  Cofactors: FAD
  Location: Cytoplasm
  Evidence for the pathway: by sequence model
Member: UDP-N-acetylmuramate--L-alanine ligase, gene murC (MS1666), UniProt Q65RY7, EC 6.3.2.8
  UDP-N-acetyl-alpha-D-muramate + L-alanine + ATP = UDP-N-acetyl-alpha-D-muramoyl-L-alanine + ADP + phosphate + H(+) [RHEA:23372]
  Location: Cytoplasm
  Evidence for the pathway: by sequence model
Member: UDP-N-acetylmuramoylalanine--D-glutamate ligase, gene murD (MS1669), UniProt Q65RY4, EC 6.3.2.9
  UDP-N-acetyl-alpha-D-muramoyl-L-alanine + D-glutamate + ATP = UDP-N-acetyl-alpha-D-muramoyl-L-alanyl-D-glutamate + ADP + phosphate + H(+) [RHEA:16429]
  Location: Cytoplasm
  Evidence for the pathway: by sequence model
Member: UDP-N-acetylglucosamine--N-acetylmuramyl-(pentapeptide) pyrophosphoryl-undecaprenol N-acetylglucosamine transferase, gene murG (MS1667), UniProt Q65RY6, EC 2.4.1.227
  di-trans,octa-cis-undecaprenyl diphospho-N-acetyl-alpha-D-muramoyl-L-alanyl-D-glutamyl-meso-2,6-diaminopimeloyl-D-alanyl-D-alanine + UDP-N-acetyl-alpha-D-glucosamine = di-trans,octa-cis-undecaprenyl diphospho-[N-acetyl-alpha-D-glucosaminyl-(1->4)]-N-acetyl-alpha-D-muramoyl-L-alanyl-D-glutamyl-meso-2,6-diaminopimeloyl-D-alanyl-D-alanine + UDP + H(+) [RHEA:31227]
  Location: Cell inner membrane; Peripheral membrane protein; Cytoplasmic side
  Evidence for the pathway: by sequence model
